EC 3.1.3.9: glucose-6-phosphatase (BRENDA) (part 1 of 4)
Reaction: D-glucose 6-phosphate + H2O = D-glucose + phosphate
Class: Hydrolases > Acting on ester bonds > Phosphoric-monoester hydrolases
Synonyms: glucose 6-phosphate phosphatase, G-6-Pase, G6Pase, phosphatase, glucose 6-, glucose 6-phosphate phosphohydrolase, G6PC, Glc-6-Pase-beta, Glc-6-Pase-alpha, Glc-6-P phosphohydrolase, glucose-6-phosphatase, islet-specific glucose-6-phosphatase catalytic subunit-related protein, IGRP, glucose 6-phosphatase, G6PC2, glucose-6-phosphatase catalytic subunit 2, islet-specific glucose-6-phosphatase-related protein, glucose-6-phosphatase catalytic unit 2, glucose-6-phosphatase catalytic subunit-related protein, glucose-6-phosphatase-alpha, G6Pase-alpha, G6Pc1, D-glucose-6-phosphate phosphorylase, G6PC-3, G6PC-2, glucose-6-phosphatase-beta, G6Pase-beta
BRENDA pathways: degradation of aromatic, nitrogen containing compounds; glycogen metabolism; glycolysis
KEGG pathways: Aminobenzoate degradation; Biosynthesis of secondary metabolites; Galactose metabolism; Glycolysis / Gluconeogenesis; Microbial metabolism in diverse environments; Starch and sucrose metabolism; Streptomycin biosynthesis
MetaCyc pathways: 1,3-propanediol biosynthesis (engineered); 2-deoxy-D-glucose 6-phosphate degradation; Bifidobacterium shunt; GDP-alpha-D-glucose biosynthesis; UDP-N-acetyl-D-galactosamine biosynthesis II; UDP-N-acetyl-D-glucosamine biosynthesis II; gluconeogenesis III; glucose and glucose-1-phosphate degradation; glycogen degradation I; glycogen degradation II; glycolysis III (from glucose); glycolysis V (Pyrococcus); heterolactic fermentation; sucrose biosynthesis II; sucrose degradation III (sucrose invertase); trehalose degradation I (low osmolarity); trehalose degradation II (cytosolic); trehalose degradation IV; trehalose degradation V

Nordlie, R.C.; Sukalski, K.A. Multifunctional glucose 6-phosphatase: a critical review (1985), The Enzymes of Biological Membranes, 2nd Ed. (Martonosi, A. V. , ed. ), Plenum, New York, 2, 349-398.
Organisms: Bos taurus, Cavia porcellus, Cricetulus griseus, Cyprinus carpio, Dictyostelium discoideum, Felis catus, Frog, Gallus gallus, Homo sapiens, Lampetra ayresii, Mus musculus, Oncorhynchus mykiss, Oryctolagus cuniculus, Platyrrhini, Rattus norvegicus, salamander, Vicugna pacos
Substrates and products: D-glucose 6-phosphate + H2O -> D-glucose + phosphate [Gallus gallus, Cricetulus griseus, Cavia porcellus, Mus musculus, Homo sapiens, Rattus norvegicus, Bos taurus, Oryctolagus cuniculus, Dictyostelium discoideum, Frog, Felis catus, Platyrrhini, Cyprinus carpio, Oncorhynchus mykiss, Vicugna pacos, Lampetra ayresii, salamander]
Localisation: microsome [Gallus gallus, Homo sapiens, Rattus norvegicus, Oryctolagus cuniculus]
Source tissue: brain [Gallus gallus, Cavia porcellus, Rattus norvegicus, Oryctolagus cuniculus, Frog, Felis catus, Cyprinus carpio, Oncorhynchus mykiss, Lampetra ayresii]; central nervous system [Gallus gallus, Cavia porcellus, Rattus norvegicus, Oryctolagus cuniculus, Frog, Felis catus, Cyprinus carpio, Oncorhynchus mykiss, Lampetra ayresii]; epididymis [Mus musculus, Rattus norvegicus]; kidney [Gallus gallus, Cavia porcellus, Mus musculus, Homo sapiens, Rattus norvegicus, Oryctolagus cuniculus, Platyrrhini, Lampetra ayresii]; liver [Gallus gallus, Cavia porcellus, Mus musculus, Homo sapiens, Rattus norvegicus, Bos taurus, Oryctolagus cuniculus, Frog, Felis catus, Platyrrhini, Oncorhynchus mykiss, Vicugna pacos]; lung (respiratory epithelium) [Rattus norvegicus]; macrophage [Homo sapiens, Oryctolagus cuniculus]; pancreas [Gallus gallus, Mus musculus, Homo sapiens, Rattus norvegicus, Bos taurus, Oryctolagus cuniculus, Felis catus]; pancreas (pancreatic islets) [Frog, salamander]; placenta [Homo sapiens, Rattus norvegicus]; small intestine [Gallus gallus, Cavia porcellus, Mus musculus, Homo sapiens, Rattus norvegicus, Oryctolagus cuniculus, Platyrrhini]; testis [Cricetulus griseus, Rattus norvegicus]; thyroid gland [Bos taurus]; vaginal epithelium [Cavia porcellus, Rattus norvegicus]

Countaway, J.L.; Waddel, I.D.; Burchell, A.; Arion, W.J. The phosphohydrolase component of the hepatic microsomal glucose-6-phosphatase system is a 36.5-kilodalton polypeptide (1988), J. Biol. Chem., 263, 2673-2678.
Organisms: Rattus norvegicus
Substrates and products: D-glucose 6-phosphate + H2O -> D-glucose + phosphate
kcat: 700 s-1 for glucose 6-phosphate (enzyme in disrupted microsomes)
Localisation: microsome
Source tissue: liver
Subunits: x * 36500, phosphohydrolase component of the microsomal glucose-6-phosphatase system; the phosphohydrolase is a component of the glucose-6-phosphatase system
Molecular weight: 36500 Da (x * 36500, phosphohydrolase component of the microsomal glucose-6-phosphatase system)

Suzuki, S.; Toyota, T.; Suzuki, H.; Goto, Y. Partial purification from human mononuclear cells and placental plasma membranes of an insulin mediator which stimulates pyruvate dehydrogenase and suppresses glucose-6-phosphatase (1984), Arch. Biochem. Biophys., 235, 418-426.
Organisms: Homo sapiens
Substrates and products: D-glucose 6-phosphate + H2O -> D-glucose + phosphate
Localisation: plasma membrane
Source tissue: macrophage; placenta
Purification: partial

Sawaki, K.; Taguchi, R.; Ikezawa, H. Studies on the interactions between phospholipids and membrane-bound enzymes in microsomes. Effects of phospholipases C on kinetic properties of the glucose-6-phosphatase system in rat liver microsomes (1983), J. Biochem., 93, 537-546.
Organisms: Rattus norvegicus
Natural substrates and products: terminal reaction of the pathway of glycogenolysis and gluconeogenesis. Activity of the enzyme is influenced by changes of the phospholipids on the microsomal membrane
Substrates and products: D-glucose 6-phosphate + H2O -> D-glucose + phosphate
Localisation: microsome
Source tissue: liver

Karnovsky, M.L.; Anchors, J.M.; Zoccoli, M.A. Glucose-6-phosphatase from cerebrum (1982), Methods Enzymol., 90, 396-402.
Organisms: Rattus norvegicus
Natural substrates and products: final step in gluconeogenesis
Substrates and products: D-glucose 6-phosphate + H2O -> D-glucose + phosphate
Localisation: endoplasmic reticulum; microsome
Source tissue: brain
Subunits: the lack of a transport protein distinguishes the brain enzyme from the liver preparation

Rymsa, B.; de Groot, H. Partial purification of rat liver microsomal glucose-6-phosphatase on hydroxylapatite (1988), Biol. Chem. Hoppe-Seyler, 369, 115-121.
Organisms: Rattus norvegicus
Substrates and products: D-glucose 6-phosphate + H2O -> D-glucose + phosphate
Specific activity: 1.1 µmol/min/mg
Localisation: microsome
Source tissue: liver
Stability: more than 60% loss of activity after freezing and thawing or incubation at room temperature for 15 min
Storage: 4°C, stable for several hours
Purification: partial

Nordlie, R.C. Kinetic examination of enzyme mechanisms involving branched reaction pathways--a detailed consideration of multifunctional glucose-6-phosphatase (1982), Methods Enzymol., 87, 319-353.
Organisms: Mammalia
Reaction and mechanism: D-glucose 6-phosphate + H2O = D-glucose + phosphate (kinetic mechanism applicable generally to both hydrolytic and synthetic activities is a specific adaption of the generally applicable kinetic mechanism for enzymes with modified ping pong bi bi kinetics)
Substrates and products: carbamoyl-phosphate + glucose -> glucose 6-phosphate + NH3 + CO2; carbamoyl-phosphate + H2O -> phosphate + NH3 + CO2; D-glucose 6-phosphate + H2O -> D-glucose + phosphate; diphosphate + glucose -> glucose 6-phosphate + phosphate; diphosphate + H2O -> 2 phosphate
Source tissue: brain; kidney; liver; lung; pancreas; small intestine; testis

Burchell, A.; Burchell, B. Identification and purification of a liver microsomal glucose 6-phosphatase (1982), Biochem. J., 205, 567-573.
Organisms: Oryctolagus cuniculus
Substrates and products: D-glucose 6-phosphate + H2O -> D-glucose + phosphate
Specific activity: 17.6 µmol/min/mg
Localisation: microsome
Source tissue: liver
Subunits: x * 17000, x * 18500, one or both of the heat-stable proteins appers to be glucose 6-phosphatase, SDS-PAGE
Molecular weight: 17000 Da (x * 17000, x * 18500, one or both of the heat-stable proteins appers to be glucose 6-phosphatase, SDS-PAGE); 18500 Da (x * 17000, x * 18500, one or both of the heat-stable proteins appers to be glucose 6-phosphatase, SDS-PAGE)

Jorgensen, B.M.; Agerbo, P.; Jensen, B.; Borresen, T.; Holmer, G. Inhibition of microsomal glucose 6-phosphatase by unsaturated aliphatic aldehydes and ketones (1992), Chem. Biol. Interact., 81, 209-218.
Organisms: Rattus norvegicus
Substrates and products: D-glucose 6-phosphate + H2O -> D-glucose + phosphate
Inhibitors (-): 1-penten-3-one; heptenal; hexenal; the effect of the short-chain aldehydes on the kinetic parameters increases with chain-length; pentenal; pentenone; trans-2-nonenal; trans-2-pentenal
Localisation: microsome
Source tissue: liver

Reczek, P.R.; Villee, C.A. A purification of microsomal glucose-6-phosphatase from human tissue (1982), Biochem. Biophys. Res. Commun., 107, 1158-1165.
Organisms: Homo sapiens
Natural substrates and products: the enzyme is involved in the mobilization of glucose from liver cells
Substrates and products: D-glucose 6-phosphate + H2O -> D-glucose + phosphate
Specific activity: 0.051 µmol/min/mg (enzyme from liver); 6.58 µmol/min/mg (enzyme from placenta)
Localisation: membrane
Source tissue: liver; placenta
Post-translational modification: side-chain modification (enzyme is active as a phosphoprotein, dephosphorylation leads to inactivation)
pH optimum: 6.5 (enzyme from placenta and liver)

Surholt, B.; Newsholme, E.A. Maximum activities and properties of glucose 6-phosphatase in muscles from vertebrates and invertebrates (1981), Biochem. J., 198, 621-629.
Organisms: Acherontia atropos, Agrotis exclamationis, Alitta virens, Apis mellifera, Arctia caja, Bombus hortorum, Bombus pascuorum, Bombus terrestris, Bombus vestalis, Bombyx mori, Calliphora vicina, Cavia porcellus, Crangon crangon, Deilephila elpenor, Gallus gallus, Laothoe populi, Locusta migratoria, Manduca sexta, Mus musculus, Musca domestica, Noctua pronuba, Nymphalis urticae, Oryctolagus cuniculus, Pachnoda ephippiata, Passer domesticus, Phalera bucephala, Phryganea sp., Pieris brassicae, Protophormia terraenovae, Rana temporaria, Rattus norvegicus, Sarcophaga barbata, Schistocerca gregaria, Spilarctia lutea, Vespa vulgaris, Columba livia, Xenopus laevis
Protein: i.e. pigeon [Columba livia]; i.e. toad [Xenopus laevis]
Natural substrates and products: the role of the enzyme in muscle is either to produce glucose from glucose 6-phosphate derived from glycogen or to provide the enzymatic basis for a substrate cycle betwen glucose and glucose 6-phosphate in muscle to improve the sensitivity of the mechanism that regulates the rate of glucose phosphorylation [Mus musculus, Rattus norvegicus, Oryctolagus cuniculus, Alitta virens, Passer domesticus]
Substrates and products: D-glucose 6-phosphate + H2O -> D-glucose + phosphate [Gallus gallus, Cavia porcellus, Mus musculus, Rattus norvegicus, Bombyx mori, Oryctolagus cuniculus, Xenopus laevis, Schistocerca gregaria, Apis mellifera, Calliphora vicina, Columba livia, Manduca sexta, Musca domestica, Alitta virens, Crangon crangon, Sarcophaga barbata, Protophormia terraenovae, Bombus terrestris, Bombus pascuorum, Bombus hortorum, Vespa vulgaris, Bombus vestalis, Pieris brassicae, Nymphalis urticae, Deilephila elpenor, Acherontia atropos, Laothoe populi, Noctua pronuba, Phalera bucephala, Arctia caja, Agrotis exclamationis, Spilarctia lutea, Locusta migratoria, Pachnoda ephippiata, Phryganea sp., Rana temporaria, Passer domesticus]
Source tissue: adductor longus [Oryctolagus cuniculus]; epitrochlearis [Rattus norvegicus]; fat body [Bombyx mori, Nymphalis urticae, Deilephila elpenor, Acherontia atropos, Laothoe populi, Pachnoda ephippiata]; flexor [Crangon crangon]; flight muscle [Bombyx mori, Schistocerca gregaria, Apis mellifera, Calliphora vicina, Manduca sexta, Musca domestica, Sarcophaga barbata, Protophormia terraenovae, Bombus terrestris, Bombus pascuorum, Bombus hortorum, Vespa vulgaris, Bombus vestalis, Pieris brassicae, Nymphalis urticae, Deilephila elpenor, Acherontia atropos, Laothoe populi, Noctua pronuba, Phalera bucephala, Arctia caja, Agrotis exclamationis, Spilarctia lutea, Locusta migratoria, Pachnoda ephippiata, Phryganea sp.]; gastrocnemius [Xenopus laevis, Rana temporaria]; heart [Gallus gallus, Mus musculus, Rattus norvegicus, Oryctolagus cuniculus, Columba livia, Crangon crangon, Passer domesticus]; pectoral muscle [Gallus gallus, Columba livia, Passer domesticus]; quadriceps (red portion and white portion) [Rattus norvegicus]; sartorius [Rana temporaria]; semitendinosus muscle [Oryctolagus cuniculus]
pH optimum: 6.8 [Bombus pascuorum, Pieris brassicae, Noctua pronuba]

Bickerstaff, G.F.; Burchell, B. Studies on the purification of glucose 6-phosphatase from rabbit liver microsomal fraction (1980), Biochem. Soc. Trans., 8, 389-390.
Organisms: Oryctolagus cuniculus
Substrates and products: D-glucose 6-phosphate + H2O -> D-glucose + phosphate
Specific activity: 1.51 µmol/min/mg
Localisation: microsome
Source tissue: liver
Storage: -20°C, stable for a few months

Nordlie, R.C.; Jorgenson, R.A. Glucose-6-phosphatase (1976), The Enzymes of Biological Membranes (Martonosi, A. V. , ed. ) Plenum, New York, 2, 465-491.
Organisms: Anas platyrhynchos, Canis lupus familiaris, Cervidae, Chondrichthyes, Columba livia, Cottus gobio, Felis catus, Gallus gallus, Homo sapiens, Lithobates catesbeianus, Mus musculus, Necturus maculosus, Oryctolagus cuniculus, Ovis aries, Rana sp., Rattus norvegicus, Thamnophis sirtalis, Trochilidae, Turtle, Bos taurus
Protein: ox [Bos taurus]
Substrates and products: D-glucose 6-phosphate + H2O -> D-glucose + phosphate [Gallus gallus, Mus musculus, Homo sapiens, Rattus norvegicus, Bos taurus, Oryctolagus cuniculus, Ovis aries, Canis lupus familiaris, Lithobates catesbeianus, Felis catus, Anas platyrhynchos, Turtle, Columba livia, Chondrichthyes, Cervidae, Trochilidae, Thamnophis sirtalis, Rana sp., Necturus maculosus, Cottus gobio]
Inhibitors (-): ATP [Gallus gallus]; phosphate [Gallus gallus]
KM: 0.93 mM for glucose 6-phosphate (enzyme from activated microsomes) [Gallus gallus]; 2.7 mM for glucose 6-phosphate [Rattus norvegicus]
Localisation: microsome [Gallus gallus, Homo sapiens, Rattus norvegicus, Oryctolagus cuniculus]; nuclear envelope [Gallus gallus]; plasma membrane [Homo sapiens, Rattus norvegicus]
Source tissue: liver [Gallus gallus, Mus musculus, Homo sapiens, Rattus norvegicus, Bos taurus, Oryctolagus cuniculus, Ovis aries, Canis lupus familiaris, Felis catus, Anas platyrhynchos, Columba livia]
pH optimum: 6.1 [Gallus gallus]

Stetten, M.R.; Goldsmith, P.K. A Limulus glucose-6-phosphatase with phosphotransferase activity characteristic of vertebrate liver microsomes. Its possible evolutionary significance (1976), Biochim. Biophys. Acta, 444, 835-852.
Organisms: Limulus sp.
Substrates and products: carbamoyl-phosphate + glucose -> glucose 6-phosphate + NH3 + CO2; D-glucose 6-phosphate + H2O -> D-glucose + phosphate; diphosphate + glucose -> glucose 6-phosphate + phosphate
Inhibitors (-): diphosphate
KM: 1.9 mM for glucose 6-phosphate

Anchors, J.M.; Karnovsky, M.L. Purification of cerebral glucose-6-phosphatase. An enzyme involved in sleep (1975), J. Biol. Chem., 250, 6408-6416.
Organisms: Rattus norvegicus
Natural substrates and products: the enzyme is involved in sleep
Substrates and products: 5'-AMP + H2O -> ? (2.6% of the activity with D-glucose 6-phosphate); beta-glycerophosphate + H2O -> glycerol + phosphate (1.2% of the activity with D-glucose 6-phosphate); D-glucose 6-phosphate + H2O -> D-glucose + phosphate; diphosphate + H2O -> 2 phosphate (23% of the activity with D-glucose 6-phosphate); p-nitrophenylphosphate + H2O -> p-nitrophenol + phosphate (1.4% of the activity with D-glucose 6-phosphate)
Inhibitors (-): sodium barbital (3 mM, complete inhibition); sodium pentobarbital (3 mM, complete inhibition)
Specific activity: 7.85 µmol/min/mg
Localisation: microsome; nucleus; plasma membrane
Source tissue: brain (equally distributed in all areas of the brain); brain (the enzyme is found in all parts of the brain in the membraneous subcellular fractions of neurons)
Subunits: x * 28000, SDS-PAGE
Molecular weight: 28000 Da (enzyme extracted with 10 mM Tris, pH 8.5, 1.0% sodium deoxycholate w/v, gel filtration); 70000 Da (enzyme extracted with 10 mM sodium phosphate, pH 7.0, with 1.0% sodium deoxycholate and filtered on a Sephadex column equilibrated with the neutral buffer containing 0.1% detergent, gel filtration)
Thermal stability: 21 °C (inactivated at room temperature); 45 °C (10 min, 80% loss of activity)
Storage: -30°C, not stable for more than a few days

Pederson, B.A.; Nordlie, M.A.; Foster, J.D.; Nordlie, R.C. Effects of ionic strength and chloride ion on activities of the glucose-6-phosphatase system: regulation of the biosynthetic activity of glucose-6-phosphatase by chloride ion inhibition/deinhibition (1998), Arch. Biochem. Biophys., 353, 141-151.
Organisms: Rattus norvegicus
Natural substrates and products: the biosynthetic activity of the enzyme may act in concert with glycogen synthase during amino-acid-induced glycogenesis from glucose. Amino acids may play a role in increasing biosynthetic activity of the enzyme
Substrates and products: D-glucose 6-phosphate + H2O -> D-glucose + phosphate
Localisation: microsome
Source tissue: liver

Metzger, S.; Begleibter, N.; Barash, V.; Drize, O.; Peretz, T.; Shiloni, E.; Chajek-Shaul, T. Tumor necrosis factor inhibits the transcriptional rate of glucose-6-phosphatase in vivo and in vitro (1997), Metabolism, 46, 579-583.
Organisms: Mus musculus
Substrates and products: D-glucose 6-phosphate + H2O -> D-glucose + phosphate
Inhibitors (-): tumor necrosis factor inhibits the transcriptional rate of glucose-6-phosphatase in vivo and in vitro

Nordlie, R.C. Multifunctional hepatic glucose-6-phosphatase and the ætuning' of blood glucose levels (1976), Trends Biochem. Sci., 1, 199-202.
Organisms: Rattus norvegicus
Natural substrates and products: the activity of glucose-6-phosphate synthesis can serve as an adjunct to glucokinase in hepatic glucose phosphorylation and may function in liver-mediated, adjustable maintanance of blood glucose homeostasis
Substrates and products: D-glucose 6-phosphate + H2O -> D-glucose + phosphate
Source tissue: liver

Nordlie, R.C. Metabolic regulation by multifunctional glucose-6-phosphatase (1974), Curr. Top. Cell. Regul., 8, 33-117.
Organisms: Anas platyrhynchos, Canis lupus familiaris, Cavia porcellus, Cervidae, Chondrichthyes, Columba livia, Felis catus, Gallus gallus, Homo sapiens, Lithobates catesbeianus, Mus musculus, Necturus maculosus, Oryctolagus cuniculus, Ovis aries, Rana sp., Rattus norvegicus, Thamnophis sirtalis, Trochilidae, Turtle
Substrates and products: 2-deoxy-D-glucose + diphosphate -> ? [Rattus norvegicus]; carbamoyl-phosphate + glucose -> glucose 6-phosphate + NH3 + CO2 [Homo sapiens]; D-galactose + diphosphate -> ? [Rattus norvegicus]; D-glucose 6-phosphate + H2O -> D-glucose + phosphate [Gallus gallus, Cavia porcellus, Mus musculus, Homo sapiens, Rattus norvegicus, Oryctolagus cuniculus, Ovis aries, Canis lupus familiaris, Lithobates catesbeianus, Felis catus, Anas platyrhynchos, Turtle, Columba livia, Chondrichthyes, Cervidae, Trochilidae, Thamnophis sirtalis, Rana sp., Necturus maculosus]; D-mannose + diphosphate -> ? [Rattus norvegicus]; diphosphate + glucose -> glucose 6-phosphate + phosphate [Homo sapiens, Rattus norvegicus]; glucose + ATP -> glucose 6-phosphate + ADP [Rattus norvegicus]; glucose + CDP -> glucose 6-phosphate + CMP [Rattus norvegicus]; glucose + CTP -> glucose 6-phosphate + CDP [Rattus norvegicus]; glucose + dCTP -> glucose 6-phosphate + dCDP [Rattus norvegicus]; glucose + GTP -> glucose 6-phosphate + GDP [Rattus norvegicus]; glucose + ITP -> glucose 6-phosphate + IDP [Rattus norvegicus]; glucose + phosphoenolpyruvate -> glucose 6-phosphate + pyruvate [Rattus norvegicus]; glucose + phosphoramide -> glucose + aminophosphate [Rattus norvegicus]; glycerol + diphosphate -> ? [Rattus norvegicus]
KM: 1.3 mM for diphosphate (microsomal enzyme suspension) [Rattus norvegicus]; 2.6 mM for dCTP (microsomal enzyme suspension) [Rattus norvegicus]; 2.8 mM for phosphoramide (microsomal enzyme suspension) [Rattus norvegicus]; 3.1 mM for CTP (microsomal enzyme suspension) [Rattus norvegicus]; 3.6 mM for GTP (microsomal enzyme suspension) [Rattus norvegicus]; 3.8 mM for CDP (microsomal enzyme suspension) [Rattus norvegicus]; 4.7 mM for ATP (microsomal enzyme suspension) [Rattus norvegicus]; 6.1 mM for ITP (microsomal enzyme suspension) [Rattus norvegicus]; 6.9 mM for phosphoenolpyruvate (microsomal enzyme suspension) [Rattus norvegicus]
Localisation: microsome [Gallus gallus, Homo sapiens, Rattus norvegicus, Oryctolagus cuniculus]
Source tissue: liver [Gallus gallus, Cavia porcellus, Mus musculus, Homo sapiens, Rattus norvegicus, Oryctolagus cuniculus, Ovis aries, Canis lupus familiaris, Felis catus, Anas platyrhynchos, Columba livia]
pH optimum: 5.5-6 [Homo sapiens]

Colilla, W.; Jorgenson, R.A.; Nordlie, R.C. Mammalian carbamyl phosphate: glucose phosphotransferase and glucose-6-phosphate phosphohydrolase: extended tissue distribution (1975), Biochim. Biophys. Acta, 377, 117-125.
Organisms: Bos taurus, Rattus norvegicus
Substrates and products: carbamoyl phosphate -> phosphate + NH3 + CO2 [Rattus norvegicus, Bos taurus]; D-glucose 6-phosphate + H2O -> D-glucose + phosphate [Rattus norvegicus, Bos taurus]
Inhibitors (-): molybdate [Bos taurus, Rattus norvegicus]
KM: 0.6 mM for Carbamoyl phosphate (enzyme from pancreas) [Bos taurus]; 0.8 mM for Carbamoyl phosphate (enzyme from adrenals) [Bos taurus]; 1.3 mM for Carbamoyl phosphate [Rattus norvegicus]; 1.3 mM for Carbamoyl phosphate (enzyme from testes) [Bos taurus]; 2.5 mM for Carbamoyl phosphate [Rattus norvegicus]; 2.5 mM for Carbamoyl phosphate (enzyme from brain) [Bos taurus]
Source tissue: adrenal gland [Rattus norvegicus, Bos taurus]; brain [Rattus norvegicus]; lung [Rattus norvegicus]; pancreas [Rattus norvegicus, Bos taurus]; spleen [Rattus norvegicus]; testis [Rattus norvegicus]
pH optimum: 5.5 (enzyme from testis) [Rattus norvegicus]; 5.6 (enzyme from pancreas) [Bos taurus]; 5.6 (enzyme from brain) [Rattus norvegicus]; 5.7 (enzyme from adrenals) [Bos taurus]

Gold, E.W.; Veitch, F.P. Studies on a pyrophosphatase and glucose-6-phosphatase from Aspergillus oryzae (1973), Biochim. Biophys. Acta, 327, 166-175.
Organisms: Aspergillus oryzae
Substrates and products: D-glucose 6-phosphate + H2O -> D-glucose + phosphate; activities for EC 3.1.3.9, EC 3.6.1.1, and pyrophosphate-glucose phosphotransferase are due to a single enzyme
Inhibitors (-): molybdate
KM: 0.51 mM for glucose 6-phosphate
Molecular weight: 60800 Da (gel filtration)
pH optimum: 5.7
pH stability: 4.5 (stable)

Cori, C.F.; Garland, R.C.; Wang Chang, H.F. Purification of particulate glucose-6-phosphatase (1973), Biochemistry, 12, 3126-3130.
Organisms: Rattus norvegicus
Substrates and products: D-glucose 6-phosphate + H2O -> D-glucose + phosphate
Inhibitors (-): PCMB
Localisation: microsome
Source tissue: liver
Stability: substrate protects from inactivation by trypsin or chymotrypsin

Nordlie, R.C. Glucose-6-phosphatase, hydrolytic and synthetic activities (1971), The Enzymes, 3rd Ed. (Boyer, P. D. , ed. ), 4, 543-610.
Organisms: Anas platyrhynchos, Astacoidea, Bos taurus, Canis lupus familiaris, Cavia porcellus, Columba livia, Equus caballus, Felis catus, Frog, Gallus gallus, Homo sapiens, Lampetra sp., Marmota sp., Mesocricetus auratus, Mus musculus, Necturus maculosus, Oryctolagus cuniculus, Ovis aries, Platyrrhini, Rattus norvegicus, Sus scrofa
Substrates and products: D-glucose 6-phosphate + H2O -> D-glucose + phosphate [Gallus gallus, Cavia porcellus, Mus musculus, Homo sapiens, Rattus norvegicus, Sus scrofa, Bos taurus, Oryctolagus cuniculus, Ovis aries, Canis lupus familiaris, Mesocricetus auratus, Frog, Felis catus, Anas platyrhynchos, Platyrrhini, Equus caballus, Columba livia, Lampetra sp., Necturus maculosus, Marmota sp.]; diphosphate + glucose -> glucose 6-phosphate + phosphate [Homo sapiens, Rattus norvegicus]; glucose + ADP -> glucose 6-phosphate + AMP [Rattus norvegicus]; glucose + ATP -> glucose 6-phosphate + ADP [Rattus norvegicus]; glucose + CDP -> glucose 6-phosphate + CMP [Rattus norvegicus]; glucose + CTP -> glucose 6-phosphate + CDP [Rattus norvegicus]; glucose + dCTP -> glucose 6-phosphate + dCDP [Rattus norvegicus]; glucose + GDP -> glucose 6-phosphate + GMP [Rattus norvegicus]; glucose + GTP -> glucose 6-phosphate + GDP [Rattus norvegicus]; glucose + ITP -> glucose 6-phosphate + IDP [Rattus norvegicus]
KM: 1.2 mM for glucose 6-phosphate (detergent-treated preparation) [Rattus norvegicus]; 1.8 mM for diphosphate (partially purified enzyme) [Rattus norvegicus]; 1.8 mM for glucose 6-phosphate (preparation without detergent) [Rattus norvegicus]; 2.6 mM for dCTP (microsomal enzyme suspension) [Rattus norvegicus]; 2.7 mM for GDP (partially purified enzyme) [Rattus norvegicus]; 3.1 mM for CTP (microsomal enzyme suspension) [Rattus norvegicus]; 3.6 mM for GTP (microsomal enzyme suspension) [Rattus norvegicus]; 3.8 mM for CDP (microsomal enzyme suspension) [Rattus norvegicus]; 4.7 mM for ATP (microsomal enzyme suspension) [Rattus norvegicus]; 6.1 mM for ITP (microsomal enzyme suspension) [Rattus norvegicus]; 11.1 mM for ADP (partially purified enzyme) [Rattus norvegicus]
Localisation: microsome [Gallus gallus, Homo sapiens, Rattus norvegicus, Oryctolagus cuniculus]
Source tissue: adrenal gland [Bos taurus]; adrenal gland (adrenal corrtex) [Cavia porcellus, Rattus norvegicus, Oryctolagus cuniculus, Marmota sp.]; blood [Homo sapiens, Rattus norvegicus]; blood platelet [Homo sapiens]; bone marrow [Homo sapiens, Rattus norvegicus]; brain [Gallus gallus, Cavia porcellus, Rattus norvegicus, Oryctolagus cuniculus, Frog, Felis catus]; cerebellum [Rattus norvegicus]; cerebral cortex [Rattus norvegicus]; coagulating gland [Rattus norvegicus]; cornea [Bos taurus]; endocardium [Homo sapiens]; erythrocyte [Sus scrofa, Oryctolagus cuniculus]; esophagus [Gallus gallus]; eye [Bos taurus]; gland [Rattus norvegicus]; heart [Gallus gallus, Mus musculus, Homo sapiens, Rattus norvegicus, Oryctolagus cuniculus, Columba livia]; heart valve [Bos taurus]; kidney [Gallus gallus, Cavia porcellus, Mus musculus, Homo sapiens, Rattus norvegicus, Oryctolagus cuniculus, Ovis aries, Canis lupus familiaris, Platyrrhini, Necturus maculosus]; leukocyte [Homo sapiens]; liver [Gallus gallus, Cavia porcellus, Mus musculus, Homo sapiens, Rattus norvegicus, Sus scrofa, Bos taurus, Oryctolagus cuniculus, Ovis aries, Canis lupus familiaris, Frog, Felis catus, Anas platyrhynchos, Platyrrhini, Columba livia]; mammary gland [Rattus norvegicus]; myometrium [Homo sapiens]; neurohypophysis [Rattus norvegicus, Frog]; nipple [Oryctolagus cuniculus]; olfactory bulb [Rattus norvegicus]; ovary [Homo sapiens]; pancreas [Gallus gallus, Mus musculus, Homo sapiens, Rattus norvegicus, Bos taurus, Oryctolagus cuniculus, Canis lupus familiaris, Frog, Felis catus, Anas platyrhynchos, Equus caballus]; periodontium [Cavia porcellus]; periosteum [Cavia porcellus]; placenta [Homo sapiens, Rattus norvegicus]; prostate gland [Rattus norvegicus]; retina [Bos taurus]; seminal vesicle [Rattus norvegicus]; Sertoli cell [Cavia porcellus, Homo sapiens, Rattus norvegicus]; serum [Homo sapiens, Oryctolagus cuniculus]; skeletal muscle [Homo sapiens, Rattus norvegicus, Sus scrofa]; skin [Homo sapiens]; small intestine [Gallus gallus, Cavia porcellus, Mus musculus, Homo sapiens, Rattus norvegicus, Oryctolagus cuniculus, Ovis aries, Platyrrhini]; spermatozoon [Rattus norvegicus]; spinal ganglion [Rattus norvegicus]; spleen [Rattus norvegicus]; sympathetic ganglion [Rattus norvegicus]; testis [Cavia porcellus, Mus musculus, Rattus norvegicus]; tibial cartilage [Homo sapiens]; trachea [Gallus gallus]; uterine cervix [Cavia porcellus]; uterine endometrium [Homo sapiens]; uterus [Cavia porcellus]; vaginal epithelium [Cavia porcellus, Rattus norvegicus]; vas deferens [Astacoidea]
pH optimum: 6 (preparation without detergent) [Rattus norvegicus]; 6.5 [Homo sapiens]; 6.5 (detergent-treated preparation) [Rattus norvegicus]

Benedetti, A.; Fulceri, M.; Ferro, M.; Comporti, M. On a possible role for glucose-6-phosphatase in the regulation of liver cell cytosolic concentration (1986), Trends Biochem. Sci., 11, 284-285.
Organisms: Rattus norvegicus
Natural substrates and products: the enzyme probably plays a key role in the down-regulation of the calcium signal required for glycogen mobilization
Substrates and products: D-glucose 6-phosphate + H2O -> D-glucose + phosphate
Localisation: endoplasmic reticulum (the enzyme is positioned on the inner aspect of the membrane of the endoplasmic reticulum); microsome
Source tissue: liver (hepatoma cells, cell line MH1C1)

Mithieux, G.; Daniele, N.; Payrastre, B.; Zitoun, C. Liver microsomal glucose-6-phosphatase is competitively inhibited by the lipid products of phosphatidylinositol 3-kinase (1998), J. Biol. Chem., 273, 17-19.
Organisms: Rattus norvegicus
Substrates and products: D-glucose 6-phosphate + H2O -> D-glucose + phosphate
Inhibitors (-): alpha-phosphatidylinositol 3-monophosphate; alpha-phosphatidylinositol 4,5-diphosphate; alpha-phosphatidylinositol 4-monophosphate; L-alpha-phosphatidylinositol 3,4,5-trisphosphate; L-alpha-phosphatidylinositol 3,4-diphosphate; phosphatidylinositol; phosphoinositides (in order of decreasing efficiency: phosphatidylinositol, L-alpha-phosphatidylinositol 3,4,5-trisphosphate, L-alpha-phosphatidylinositol 3,4-diphosphate, alpha-phosphatidylinositol 4,5-diphosphate, alpha-phosphatidylinositol 3-monophosphate, alpha-phosphatidylinositol 4-monophosphate, phosphatidylinositol. Mechanism of inhibition with alpha-phosphatidylinositol 3,4-diphosphate, alpha-phosphatidylinositol 4,5-diphosphate or L-alpha-phosphatidylinositol 3,4,5-trisphosphate is competitive)
Localisation: microsome
Source tissue: liver

Speth, M.; Schulze, H.U. The purification of a detergent-soluble glucose-6-phosphatase from rat liver (1992), Eur. J. Biochem., 208, 643-650.
Organisms: Rattus norvegicus
Substrates and products: D-glucose 6-phosphate + H2O -> D-glucose + phosphate
Specific activity: 6.76 µmol/min/mg
Localisation: microsome (microsomal membrane)
Source tissue: liver
pH stability: 5 (37°C, 10 min, complete loss of activity)
Thermal stability: 37 °C (pH 5.0, 10 min, complete loss of activity)

Methieux, G.; Zitoun, C. Mechanisms by which fatty-acyl-CoA esters inhibit or activate glucose-6-phosphasaes in intact and detergent-treated rat liver microsomes (1996), Eur. J. Biochem., 235, 799-803.
Organisms: Rattus norvegicus
Substrates and products: D-glucose 6-phosphate + H2O -> D-glucose + phosphate
Inhibitors (-): fatty-acyl-CoA (with chain-length equal to or higher than 16, at 0.001-0.002 mM, the inhibitory effect on the enzyme of untreated microsomes is either partially or totally cancelled, or even changes into an activation effect at higher concentrations, the inhibition is fully reversible in presence of bovine serum albumin. With medium chain-length, 10-14 carbons inhibit the enzyme of untreated microsomes in a dose-dependent manner in the range 0.001-0.02 mM, the higher the chain length, the stronger the inhibitory effect); myristoyl-CoA (uncompetitive inhibition of enzyme in untreated microsomes, non-competitive inhibition of enzyme from detergent-treated microsomes)
Localisation: microsome
Source tissue: liver

Claeyssens, S.; Chedeville, A.; Lavoinne, A. Inhibition of protein phosphatases activates glucose-6-phosphatase in isolated rat hepatocytes (1993), FEBS Lett., 315, 7-10.
Organisms: Rattus norvegicus
Substrates and products: D-glucose 6-phosphate + H2O -> D-glucose + phosphate
Activators (+): calyculin A (activation of enzyme in supernatant and in intact or disrupted microsomes); microcystin-LR (activation of enzyme in supernatant and in intact or disrupted microsomes); microcystin-RR (activation of enzyme in supernatant and in intact or disrupted microsomes); okadaic acid (activation of enzyme in supernatant and in intact or disrupted microsomes)
Source tissue: liver (hepatocytes)